MNXR104036: D-Ribose exchange

Reaction: D-ribose [side 1] = D-ribose [side 2]
Mass and charge balanced. Transport between compartments.
Compounds:
- D-ribose (MNXM1108051; chebi:47013), C5H10O5, charge 0, SMILES OC[C@H]1OC(O)[C@H](O)[C@@H]1O

The same reaction in each source database:
- BiGG EX_rib__D_e (D-Ribose exchange): D-Ribose [model boundary] = D-Ribose [extracellular]
- BiGG RIBt (D-ribose transport via diffusion): D-Ribose [cytosol] = D-Ribose [extracellular]
- BiGG RIBtex (Ribose transport via diffusion (extracellular to periplasm)): D-Ribose [periplasm] = D-Ribose [extracellular]
- ModelSEED rxn09228 (ribose transport via diffusion (extracellular to periplasm); RIBtex; ribose transport via diffusion): D-Ribose [inside] = D-Ribose [outside]
- ModelSEED rxn29248 (TRANS-RXNAVI-12507.ce.brachyexp.CPD-10330_CPD-10330; ribose transport via diffusion): D-Ribose [outside] = D-Ribose [inside]
- ModelSEED rxn33533 (TR_met1090_c_p; ribose transport via diffusion): D-Ribose [inside] = D-Ribose [outside]
- VMH RIB_Dtex: D-ribose [extracellular] => D-ribose [periplasm]
- VMH RIBt: D-ribose [extracellular] => D-ribose [cytosol]
